Regulon: RAP2.3 regulon
Species: Arabidopsis thaliana
Database: ATRM (Arabidopsis Transcriptional Regulatory Map)
Regulator gene: AT3G16770, ethylene-responsive element binding protein

Activated targets (4):
- GSTF8 (AT2G47730), glutathione S-transferase phi 8: PMID 17204538, 15980186
- ERF1 (AT3G23240), ethylene response factor 1: PMID 17204538
- AP2 (AT4G36920), Integrase-type DNA-binding superfamily protein: PMID 17204538
- PDF1.2 (AT5G44420), plant defensin 1.2: PMID 15980186
